LINC02171 (Homo sapiens): relations recorded in Comparative Toxicogenomics Database

LINC02171 is affected by Aflatoxin B2 alpha [PMID 30157460].